# septin 10
KEGG ortholog K16940
Symbol: SEPT10

Functional classification
  KEGG Orthology (KO) > Brite Hierarchies > Protein families: signaling and cellular processes > Cytoskeleton proteins
  Cytoskeleton proteins > Eukaryotic cytoskeleton proteins > Septins > Septins > Group 1

Genes in model organisms
  Homo sapiens (human): SEPTIN10
  Mus musculus (house mouse): Septin10
  Rattus norvegicus (rat): Septin10
  Danio rerio (zebrafish): septin10

References
  Sui L et al. Cloning and functional characterization of human septin 10, a novel member of septin family cloned from dendritic cells. Biochem Biophys Res Commun 304:393-8 (2003) doi:10.1016/S0006-291X(03)00601-6
